Reaction: L-homoserine lactone (MNXM1834) + dimethyl sulfide (MNXM444) = S-methyl-L-methionine (MNXM681265)
Mass and charge balanced.
Compounds:
- L-homoserine lactone (MNXM1834; chebi:58633), C4H8NO2, charge 1, SMILES [NH3+][C@H]1CCOC1=O
- dimethyl sulfide (MNXM444; chebi:17437), C2H6S, charge 0, SMILES CSC
- S-methyl-L-methionine (MNXM681265; chebi:58252), C6H14NO2S, charge 1, SMILES C[S+](C)CC[C@H]([NH3+])C(=O)[O-]

The same reaction in each source database:
- MetaCyc: S-methyl-L-methionine => dimethyl sulfide + L-homoserine lactone

Names: S-adenosyl-L-methionine lyase
EC numbers: 4.4.1.42 (S-adenosyl-L-methionine lyase)
Source identifiers: MetaCyc RXN-19156
MetaNetX MNXR198471
